nocuolin A biosynthetic gene cluster from Nodularia sp. HBU26 (MIBiG BGC0001704)

Organism: Nodularia sp. HBU26 (NCBI taxon 1966654)
Biosynthetic class: other
Locus: KY594676.1
Annotation: completeness unknown, quality questionable.

Compounds
- nocuolin A: C16H30N2O3, 298.2256 Da; SMILES CCCCC/C1=N/N(C(=O)CCO)OC(CCCCC)C1

Genes, in cluster order
- AQX77679.1: monooxygenase-like protein
- nocA (AQX77680.1): NocA
- AQX77681.1: hydrolase-like protein
- nocB (AQX77678.1): NocB
- nocE (AQX77682.1): NocE. predicted role: biosynthetic, additional; domains FMO-like, Pyr_redox_2, DAO
- nocF (AQX77683.1): NocF. predicted role: biosynthetic, additional; domain order Aminotran_3
- nocG (AQX77684.1): NocG. predicted role: biosynthetic, additional; domains fabH
- nocH (AQX77685.1): NocH. predicted role: biosynthetic; domain order CAL_domain - ACP
- nocI (AQX77686.1): NocI. predicted role: biosynthetic, additional
- nocJ (AQX77687.1): NocJ
- nocK (AQX77688.1): NocK
- AQX77689.1: hypothetical protein
- nocL (AQX77690.1): NocL. predicted role: biosynthetic, additional; domain order CAL_domain
- nocC (AQX77691.1): NocC. predicted role: biosynthetic, additional; domains Acyl-CoA_dh_N, Acyl-CoA_dh_M, Acyl-CoA_dh_1
- nocM (AQX77692.1): NocM. predicted role: biosynthetic, additional; domain order ACP
- nocO (AQX77693.1): NocO
- nocP (AQX77694.1): NocP. predicted role: biosynthetic; domain order PKS_KS(Hybrid-KS) - PKS_AT - PKS_PP
- nocQ (AQX77695.1): NocQ. predicted role: biosynthetic; domain order Condensation_LCL - CAL_domain - PKS_KR - PCP - Thioesterase
- nocR (AQX77696.1): NocR
- nocS (AQX77697.1): NocS
- nocT (AQX77698.1): NocT

References: PMID 28253280